Pathway figure: Metabolomic pathway analysis of urine samples following AP administration
Paper: Clinical pharmacokinetics and pharmacometabolomics of Andrographis paniculata capsules: Bridging drug disposition and metabolic response to precision medicine. Khim Boon Tee, et al. Naunyn Schmiedebergs Arch Pharmacol. 2025 Oct 2;399(3). PMC12935787, F3

Caption: Metabolomic pathway analysis of urine samples following AP administration. (a) Terpenoid backbone biosynthesis pathway derived from KEGG, with 11 significant metabolite hits (highlighted in red) detected after 2000 mg AP. (b) Predicted human metabolic pathways enriched at 1000 mg and 2000 mg AP when comparing baseline time point (U0) versus post-dose (U1), based on mummichog analysis. The four colored areas in the left box highlight the top 4 pathways enriched at 2000 mg while the right box shows 3 significant pathways enriched at 1000 mg
